ACP4 (Homo sapiens): relations recorded in Comparative Toxicogenomics Database
Pathway Commons computed the links between genes from records about chemicals. Many just mean that two genes share a chemical or a treatment in the cited papers.

ACP4 has its expression controlled by INS [PMID 28628672].
ACP4 is affected by 3-isobutyl-1-methyl-7H-xanthine [PMID 28628672]; CGP 52608 [PMID 28238834]; benzo[a]pyrene [PMID 27901495]; bisphenol A [PMID 28628672, 31601247]; dexamethasone [PMID 28628672]; fulvestrant [PMID 31601247]; indometacin [PMID 28628672]; valproic acid [PMID 29154799].
ACP4 is in a complex with RORA.